Pathway figure: Non-cell-autonomous Neurotoxicity of Alpha-synuclein Through Microglial Toll-like Receptor 2
Paper: Non-cell-autonomous Neurotoxicity of α-synuclein Through Microglial Toll-like Receptor 2. Changyoun Kim, et al. Exp Neurobiol. 2016 Jun;25(3):113-119. PMC4923355, Fig. 3
Possible Homo sapiens genes, matched automatically to the figure's text: CXCL10, CXCL1, CXCL8, CXCL12, TLR2, CXCL14, CXCL5, CXCL13, CXCL3, PPBP, CXCL9, CXCL2, CXCL6, CXCL11, PF4

Caption: . Model for non-cell-autonomous neurotoxicity of neuron-released α-synuclein. Neuron-released α-synuclein interacts and activates TLR2 on the surface of microglia. Activation of the TLR2 signaling pathway induces proinflammatory responses in microglia, which releases neurotoxic agents, such as pro-inflammatory cytokines and chemokines. This model suggests that the interaction between TLR2 and α-synuclein is a potential therapeutic target for PD.
